MNXR164827: reaction in the MetaNetX namespace

Reaction: 3 holo [BryP acyl-carrier protein] + 3 CO2 + 2 NADP(+) + (5R,7R,8R)-5,7,8-trihydroxy-3-oxononanoyl-[BryA polyketide synthase] = 3 malonyl-[BryP acyl-carrier protein] + 5 H(+) + 2 NADPH + D-lactyl-[BryA polyketide synthase]
Mass and charge balanced.
Compounds:
- holo [BryP acyl-carrier protein] (MNXM1089688; metacycM:BryP-ACP), C14H25N3O8PS*2, charge -1, SMILES [*]N[C@@H](COP(=O)([O-])OCC(C)(C)[C@@H](O)C(=O)NCCC(=O)NCCS)C([*])=O
- CO2 (MNXM13; chebi:16526), CO2, charge 0, SMILES O=C=O
- NADP(+) (MNXM5; chebi:58349), C21H25N7O17P3, charge -3, SMILES NC(=O)C1=CC=C[N+]([C@@H]2O[C@H](COP(=O)([O-])OP(=O)([O-])OC[C@H]3O[C@@H](N4C=NC5=C4N=CN=C5N)[C@H](OP(=O)([O-])[O-])[C@@H]3O)[C@@H](O)[C@H]2O)=C1
- (5R,7R,8R)-5,7,8-trihydroxy-3-oxononanoyl-[BryA polyketide synthase] (MNXM744057; metacycM:Trihydroxy-3-Oxononanoyl-BryA-PKS), C23H39N3O13PS*2, charge -1, SMILES [*]N[C@@H](COP(=O)([O-])OCC(C)(C)[C@@H](O)C(=O)NCCC(=O)NCCSC(=O)CC(=O)C[C@H](O)C[C@@H](O)[C@@H](C)O)C([*])=O
- malonyl-[BryP acyl-carrier protein] (MNXM1089781; metacycM:Malonyl-BryP-ACP), C17H26N3O11PS*2, charge -2, SMILES [*]N[C@@H](COP(=O)([O-])OCC(C)(C)[C@@H](O)C(=O)NCCC(=O)NCCSC(=O)CC(=O)[O-])C([*])=O
- H(+) (MNXM1; mnx:PROTON), H, charge 1, SMILES [H+]
- NADPH (MNXM738702; chebi:57783), C21H26N7O17P3, charge -4, SMILES NC(=O)C1=CN([C@@H]2O[C@H](COP(=O)([O-])OP(=O)([O-])OC[C@H]3O[C@@H](N4C=NC5=C4N=CN=C5N)[C@H](OP(=O)([O-])[O-])[C@@H]3O)[C@@H](O)[C@H]2O)C=CC1
- D-lactyl-[BryA polyketide synthase] (MNXM743858; metacycM:D-lactyl-BryA-PKS), C17H29N3O10PS*2, charge -1, SMILES [*]N[C@@H](COP(=O)([O-])OCC(C)(C)[C@@H](O)C(=O)NCCC(=O)NCCSC(=O)[C@@H](C)O)C([*])=O
EC numbers: 2.3.1

The same reaction in each source database:
- MetaCyc RXN-20463: 3 malonyl-[BryP acyl-carrier protein] + D-lactyl-[BryA polyketide synthase] + 2 NADPH + 5 H+ => (5R,7R,8R)-5,7,8-trihydroxy-3-oxononanoyl-[BryA polyketide synthase] + 3 CO2 + 3 holo [BryP acyl-carrier protein] + 2 NADP+
